# H16_A2655 regulon

Organism: Ralstonia eutropha H16
Source: RegPrecise 3
Regulator type: Transcription factor
Size: 9 genes in 2 operons
Method: comparative genomics reconstruction; positions are relative to the first gene's start codon

Regulated operons:
Operon h16_A2656-h16_A2657-PF01810-PF00892-h16_A1735-h16_A2661-aspB-h16_A2663
  Site: CAACTGTACTG-(13)-CAACTGTACCG-(0)-GTACTGTACCG at -72 (score 15.5)
  h16_A2656 (H16_A2656): Riboflavin-specific deaminase
  h16_A2657 (H16_A2657): Threonyl/alanyl tRNA synthetase, SAD
  PF01810 (H16_A2658): Transporter, LysE family
  PF00892 (H16_A2659): Permease of the drug/metabolite transporter (DMT) superfamily
  h16_A1735 (H16_A2660): putative endoribonuclease; L-PSP family
  h16_A2661 (H16_A2661): hypothetical protein
  aspB (H16_A2662): Aspartate aminotransferase (AspB-4) (EC 2.6.1.1)
  h16_A2663 (H16_A2663): Glutathione S-transferase
Operon PF01810
  Site: GCGCCGTATCG-(13)-AAATTGTACCG-(0)-GTACTGTACCG at -91 (score 13.3)
  PF01810 (H16_A3243): Transporter, LysE family

Biological process: Metabolite transport
Regulator family: GntR/MocR
Regulator locus tag: H16_A2655
Regulog: H16_A2655 - Ralstonia
